Reaction catalysed:
- Fe(II) + rusticyanin = Fe(III) + reduced rusticyanin

This is EC 1.16.9.1, iron:rusticyanin reductase.
Class: Oxidoreductases (EC 1.-.-.-) > Oxidizing metal ions (EC 1.16.-.-) > With a copper protein as acceptor (EC 1.16.9.-)
Comments:
- The enzyme in Acidithiobacillus ferrooxidans is a component of an electron transfer chain from Fe(II), comprising this enzyme, the copper protein rusticyanin, cytochrome c4, and cytochrome c oxidase (EC 7.1.1.9).
- Formerly EC 1.16.98.1.
